EC 6.2.1.25: benzoate-CoA ligase (BRENDA) (part 1 of 2)
Reaction: ATP + benzoate + CoA = AMP + diphosphate + benzoyl-CoA
Class: Ligases > Forming carbon-sulfur bonds > Acid-thiol ligases
Synonyms: Synthetase, benzoyl coenzyme A, Benzoate coenzyme A ligase, Benzoate-CoA ligase (AMP-forming), Benzoyl coenzyme A synthetase, Benzoyl-CoA ligase, Benzoyl-CoA synthetase, BzdA enzyme, BamY, Bcl, benzoate CoA ligase, BCLM, BadA, XabE, benzoate-CoA ligase, AMP-forming benzoate-CoA ligase, AMP-forming BCL, bclA
BRENDA pathways: non-pathway related; tryptophan metabolism
KEGG pathways: Aminobenzoate degradation; Benzoate degradation; Biosynthesis of secondary metabolites; Microbial metabolism in diverse environments
MetaCyc pathways: 2-heptyl-3-hydroxy-4(1H)-quinolone biosynthesis; 4-chlorobenzoate degradation; 4-hydroxy-2(1H)-quinolone biosynthesis; anaerobic aromatic compound degradation (Thauera aromatica); anthranilate degradation II (aerobic); anthranilate degradation III (anaerobic); aurachin A, B, C and D biosynthesis; aurachin RE biosynthesis; benzoate biosynthesis I (CoA-dependent, beta-oxidative); benzoate degradation II (aerobic and anaerobic); salicortin biosynthesis; tetrahydroxyxanthone biosynthesis (from benzoate)

Geissler, J.F.; Harwood, C.S.; Gibson, J. Purification and properties of benzoate-coenzyme A ligase, a Rhodopseudomonas palustris enzyme involved in the anaeriobic degradation of benzoate (1988), J. Bacteriol., 170, 1709-1714.
Organisms: Rhodopseudomonas palustris
Natural substrates and products: ATP + benzoate + CoA -> ? (enzyme is involved in anaerobic degradation of benzoate)
Substrates and products: ATP + 2-chlorobenzoate + CoA -> AMP + diphosphate + 2-chlorobenzoyl-CoA (10% of the activity relative to benzoate); ATP + 2-fluorobenzoate + CoA -> AMP + diphosphate + 2-fluorobenzoyl-CoA (102% of the activity relative to benzoate); ATP + 4-fluorobenzoate + CoA -> AMP + diphosphate + 4-fluorobenzoyl-CoA (72% of the activity relative to benzoate); ATP + benzoate + CoA -> AMP + diphosphate + benzoyl-CoA; ATP + DELTA1-cyclohexenecarboxylate + CoA -> AMP + diphosphate + DELTA1-cyclohexenecarboxyl-CoA (13% of the activity relative to benzoate); ATP + DELTA3-cyclohexenecarboxylate + CoA -> AMP + diphosphate + DELTA3-cyclohexenecarboxyl-CoA (54% of the activity relative to benzoate); ATP + nicotinate + CoA -> AMP + diphosphate + nicotinyl-CoA (12% of the activity relative to benzoate); ATP + picolinate + CoA -> AMP + diphosphate + picolinyl-CoA (45% of the activity relative to benzoate); no reaction with GTP
Metals and ions: Mg2+ (required); Mn2+ (can replace Mg2+)
Inhibitors (-): benzoyl-CoA (product inhibition)
KM: 0.0006-0.002 mM for benzoate; 0.002-0.003 mM for ATP; 0.09-0.12 mM for reduced CoA
Specific activity: 25 µmol/min/mg
Subunits: monomer (1 * 60000, SDS-PAGE)
Molecular weight: 58000 Da (HPLC gel filtration); 60000 Da (1 * 60000, SDS-PAGE)
pH optimum: 8.4-8.9
pH range: 7-8.9 (7.0: 10% of maximal activity, 8.0: 75% of maximal activity, 8.4-8.9: maximal activity)
Storage: 0°C, 1 mg/ml purified enzyme, half-life is 8 days
Oxidation stability: purified enzyme is insensitive to oxygen

Schennen, U.; Braun, K.; Knackmuss, H.J. Anaerobic degradation of 2-fluorobenzoate by benzoate-degrading, denitrifying bacteria (1985), J. Bacteriol., 161, 321-325.
Organisms: Pseudomonas sp., Pseudomonas sp. KB740
Substrates and products: ATP + 2-fluorobenzoate + CoA -> AMP + diphosphate + 2-fluorobenzoyl-CoA (as effective as benzoate) [Pseudomonas sp., Pseudomonas sp. KB740]; ATP + 3-fluorobenzoate + CoA -> AMP + diphosphate + 3-fluorobenzoyl-CoA (98% of the activity relative to benzoate) [Pseudomonas sp., Pseudomonas sp. KB740]; ATP + 4-fluorobenzoate + CoA -> AMP + diphosphate + 4-fluorobenzoyl-CoA (79% of the activity relative to benzoate) [Pseudomonas sp., Pseudomonas sp. KB740]; ATP + benzoate + CoA -> AMP + diphosphate + benzoyl-CoA [Pseudomonas sp., Pseudomonas sp. KB740]
Metals and ions: Mg2+ (required) [Pseudomonas sp.]

Ziegler, K.; Buder, R.; Winter, J.; Fuchs, G. Activation of aromatic acids and aerobic 2-aminobenzoate metabolism in a denitrifying Pseudomonas strain (1989), Arch. Microbiol., 151, 171-176.
Organisms: Pseudomonas sp., Pseudomonas sp. KB740
Substrates and products: ATP + 2-aminobenzoate + CoA -> AMP + diphosphate + 2-aminobenzoyl-CoA [Pseudomonas sp., Pseudomonas sp. KB740]; ATP + 2-fluorobenzoate + CoA -> AMP + diphosphate + 2-fluorobenzoyl-CoA (135% of the activity relative to benzoate) [Pseudomonas sp., Pseudomonas sp. KB740]; ATP + 3-fluorobenzoate + CoA -> AMP + diphosphate + 3-fluorobenzoyl-CoA (80% of the activity relative to benzoate) [Pseudomonas sp., Pseudomonas sp. KB740]; ATP + 4-fluorobenzoate + CoA -> AMP + diphosphate + 4-fluorobenzoyl-CoA (145% of the activity relative to benzoate) [Pseudomonas sp., Pseudomonas sp. KB740]; ATP + benzoate + CoA -> AMP + diphosphate + benzoyl-CoA [Pseudomonas sp., Pseudomonas sp. KB740]
KM: 0.01 mM for benzoate [Pseudomonas sp.]; 0.04 mM for 2-Fluorobenzoate (4-fluorobenzoate) [Pseudomonas sp.]; 0.2 mM for ATP (coenzyme A) [Pseudomonas sp.]; 0.5 mM for 2-Aminobenzoate [Pseudomonas sp.]
Molecular weight: 100000 Da (gel filtration) [Pseudomonas sp.]

Gibson, J.; Geissler, J.F.; Harwood, C.S. Benzoate-CoA ligase from Rhodopseudomonas palustris (1990), Methods Enzymol., 188, 154-159.
Organisms: Rhodopseudomonas palustris
Substrates and products: ATP + 2-aminobenzoate + CoA -> AMP + diphosphate + 2-aminobenzoyl-CoA; ATP + 2-fluorobenzoate + CoA -> AMP + diphosphate + 2-fluorobenzoyl-CoA; ATP + 4-fluorobenzoate + CoA -> AMP + diphosphate + 4-fluorobenzoyl-CoA; ATP + benzoate + CoA -> AMP + diphosphate + benzoyl-CoA; ATP + DELTA1-cyclohexenecarboxylate + CoA -> AMP + diphosphate + DELTA1-cyclohexenecarboxyl-CoA; ATP + DELTA3-cyclohexenecarboxylate + CoA -> AMP + diphosphate + DELTA3-cyclohexenecarboxyl-CoA; ATP + picolinate + CoA -> AMP + diphosphate + picolinyl-CoA
Metals and ions: Mg2+ (required); Mn2+ (can replace Mg2+)
KM: 0.0025 mM for ATP; 0.1 mM for CoASH
Specific activity: 25 µmol/min/mg
Subunits: monomer (1 * 60000-62000, denaturing electrophoresis)
Molecular weight: 60000-62000 Da (HPLC gel filtration)
Storage: in liquid N2, no greater losses of activity after 3-6 months

Auburger, G.; Winter, J. Purification and chracterization of benzoyl-CoA ligase from a syntrophic, benzoate-degrading, anaerobic mixed culture (1992), Appl. Microbiol. Biotechnol., 37, 789-795.
Organisms: Anaerobic bacterium
Protein: a strictly anaerobic, obligate synthrophic mixed culture
Substrates and products: ATP + 2-fluorobenzoate + CoA -> AMP + diphosphate + 2-fluorobenzoyl-CoA (93% of the activity relative to benzoate); ATP + 3-fluorobenzoate + CoA -> AMP + diphosphate + 3-fluorobenzoyl-CoA (56% of the activity relative to benzoate); ATP + 4-fluorobenzoate + CoA -> AMP + diphosphate + 4-fluorobenzoyl-CoA (75% of the activity relative to benzoate); ATP + benzoate + CoA -> AMP + diphosphate + benzoyl-CoA; ATP + isonicotinate + CoA -> AMP + diphosphate + isonicotinyl-CoA (29% of the activity relative to benzoate); ATP + nicotinate + CoA -> AMP + diphosphate + nicotinyl-CoA (11% of the activity relative to benzoate); ATP + picolinate + CoA -> AMP + diphosphate + picolinyl-CoA (46% of the activity relative to benzoate)
Metals and ions: Mg2+ (required); Mg2+ (optimal concentration: 5 mM MgCl2); Mn2+ (can replace Mg2+); Mn2+ (optimal concentration: 5 mM MnCl2, 85% of the efficiency compared to MgCl2)
Inhibitors (-): CoCl2; CuCl2 (CuCl2); EDTA; FeCl2; NiCl2; Zn2+ (ZnCl2)
KM: 0.03 mM for benzoate; 0.06 mM for CoASH; 0.56 mM for ATP
Subunits: 7 or 8 * 58000, SDS-PAGE
Molecular weight: 58000 Da (7 or 8 * 58000, SDS-PAGE)
pH optimum: 8
pH range: 7-9 (7: about 40% of maximal activity, 9: about 30% of maximal activity)
Temperature optimum: 37 °C
Temperature range: 22-45 °C (22°C: about 40% of maximal activity, 45°C: about 20% of maximal activity)

Egland, P.G.; Gibson, J.; Harwood, C.S. Benzoate-coenzyme A ligase, encoded by baldA, is one of three ligases able to catalyze benzoyl-coenzyme A formation during anaerobic growth of Rhodopseudomonas palustris on benzoate (1995), J. Bacteriol., 177, 6546-6551.
Organisms: Rhodopseudomonas palustris
Natural substrates and products: ATP + benzoate + CoA -> ? (first step of anaerobic benzoate degradation)
Substrates and products: ATP + benzoate + CoA -> AMP + diphosphate + benzoyl-CoA

Altenschmidt, U.; Oswald, B.; Fuchs, G. Purification and characterization of benzoate-coenzyme A ligase and 2-aminobenzoate-coenzyme A ligase from a denitrifying Pseudomonas sp. (1991), J. Bacteriol., 173, 5494-5501.
Organisms: Pseudomonas sp., Pseudomonas sp. KB740
Substrates and products: ATP + 2-aminobenzoate + CoA -> AMP + diphosphate + 2-aminobenzoyl-CoA (28% of the activity relative to benzoate) [Pseudomonas sp., Pseudomonas sp. KB740]; ATP + 2-fluorobenzoate + CoA -> AMP + diphosphate + 2-fluorobenzoyl-CoA (120% of the activity relative to benzoate) [Pseudomonas sp., Pseudomonas sp. KB740]; ATP + 3-fluorobenzoate + CoA -> AMP + diphosphate + 3-fluorobenzoyl-CoA (76% of the activity relative to benzoate) [Pseudomonas sp., Pseudomonas sp. KB740]; ATP + 4-fluorobenzoate + CoA -> AMP + diphosphate + 4-fluorobenzoyl-CoA (as effective as benzoate) [Pseudomonas sp., Pseudomonas sp. KB740]; ATP + benzoate + CoA -> AMP + diphosphate + benzoyl-CoA [Pseudomonas sp., Pseudomonas sp. KB740]
Metals and ions: Mg2+ (required) [Pseudomonas sp.]; Mn2+ (can replace Mg2+) [Pseudomonas sp.]
Inhibitors (-): 5,5'-dithiobis(2-nitrobenzoate) [Pseudomonas sp.]; CuCl2 [Pseudomonas sp.]; n-octylglucoside (weak) [Pseudomonas sp.]; p-chloromercuribenzoate [Pseudomonas sp.]; SDS [Pseudomonas sp.]; Tween 100 [Pseudomonas sp.]; Zn2+ [Pseudomonas sp.]
KM: 0.011 mM for benzoate [Pseudomonas sp.]; 0.1 mM for CoASH (CoA) [Pseudomonas sp.]; 0.1 mM for CoASH (2-fluorobenzoate) [Pseudomonas sp.]; 0.13 mM for ATP [Pseudomonas sp.]; 0.25 mM for 2-Aminobenzoate [Pseudomonas sp.]
kcat: 433 s-1 for benzoate [Pseudomonas sp.]
pH optimum: 9.3 [Pseudomonas sp.]

Villemur, R. Coenzyme A ligases involved in anaerobic biodegradation of aromatic compounds (1995), Can. J. Microbiol., 41, 855-861.
Organisms: Anaerobic bacterium, Aromatoleum evansii, Rhodopseudomonas palustris, Thauera aromatica
Protein: a strictly anaerobic, obligate synthrophic mixed culture [Anaerobic bacterium]
Natural substrates and products: ATP + benzoate + CoA -> ? (activation of benzoate to benzoyl-CoA, a more polar and nondiffusable molecule, decreases the concentration of benzoate in the cell, creating a gradient that favored the uptake of benzoate from the environment) [Rhodopseudomonas palustris]
Substrates and products: ATP + benzoate + CoA -> AMP + diphosphate + benzoyl-CoA [Rhodopseudomonas palustris, Anaerobic bacterium, Aromatoleum evansii, Thauera aromatica]

Heising, S.; Brune, A.; Schink, B. Anaerobic degradation of 3-hydroxybenzoate by a newly isolated nitrate-reducing bacterium (1991), FEMS Microbiol. Lett., 84, 267-272.
Organisms: Bacteria
Protein: gram-negative, nitrate-reducing strain Asl-3
Substrates and products: ATP + benzoate + CoA -> AMP + diphosphate + benzoyl-CoA

Bonting, C.F.C.; Schneider, S.; Schmidtberg, G.; Fuchs, G. Anaerobic degradation of m-cresol via methyl oxidation to 3-hydroxybenzoate by a denitrifying bacterium (1995), Arch. Microbiol., 164, 63-69.
Organisms: Pseudomonas sp.
Substrates and products: ATP + benzoate + CoA -> AMP + diphosphate + benzoyl-CoA
Organism: Pseudomonas-like strain S100

Schneider, S.; Mohamed, M.E.S.; Fuchs, G. Anaerobic metabolism of L-phenylalanine via benzoyl-CoA in the denitrifying bacterium Thauera aromatica (1997), Arch. Microbiol., 168, 310-320.
Organisms: Thauera aromatica
Substrates and products: ATP + benzoate + CoA -> AMP + diphosphate + benzoyl-CoA

Bonting, C.F.C.; Fuchs, G. Anaerobic metabolism of 2-hydroxybenzoic acid (salicylic acid) by a denitrifying bacterium (1996), Arch. Microbiol., 165, 402-408.
Organisms: Pseudomonas sp.
Protein: Pseudomonas-like strain S100
Substrates and products: ATP + benzoate + CoA -> AMP + diphosphate + benzoyl-CoA

Elshahed, M.S.; Bhupathiraju, V.K.; Wofford, N.Q.; Nanny, M.A.; McInerney, M.J. Metabolism of benzoate, cyclohex-1-ene carboxylate, and cyclohexane carboxylate by Syntrophus aciditrophicus strain SB in syntrophic association with H2-using microorganisms (2001), Appl. environ. microbiol., 67, 1728-1738.
Organisms: Syntrophus aciditrophicus
Organism: strain SB, in syntropic association with Methanospillum hungatei strain JF1

Beuerle, T.; Pichersky, E. Enzymatic synthesis and purification of aromatic coenzyme a esters (2002), Anal. Biochem., 302, 305-312.
Organisms: Nicotiana tabacum
Storage: -80°C, 1 M imidazole, 500 mM NaCl, 20 mM His/HCl, pH 7.9, 10% glycerol, several months and multiple freeze/thaw cycles
Cloning: expressed in Escherichia coli

Beuerle, T.; Pichersky, E. Purification and characterization of benzoate:coenzyme A ligase from Clarkia breweri (2002), ARCH. BIOCHEM. BIOPHYS., 400, 258-264.
Organisms: Clarkia breweri
Protein: annual California plant
Substrates and products: ATP + 2-aminobenzoate + CoA -> AMP + diphosphate + 2-aminobenzoyl-CoA (50% of the activity relative to benzoate); ATP + 2-hydroxybenzoate + CoA -> AMP + diphosphate + 2-hydroxybenzoyl-CoA (15% of the activity relative to benzoate); ATP + 3-hydroxybenzoate + CoA -> AMP + diphosphate + 3-hydroxybenzoyl-CoA (10% of the activity relative to benzoate); ATP + 4-hydroxy-3-methoxybenzoate + CoA -> AMP + diphosphate + 4-hydroxy-3-methoxybenzoyl-CoA (15% of the activity relative to benzoate); ATP + 4-hydroxybenzoate + CoA -> AMP + diphosphate + 4-hydroxybenzoyl-CoA (25% of the activity relative to benzoate); ATP + benzoate + CoA -> AMP + diphosphate + benzoyl-CoA; ATP + phenylacetate + CoA -> AMP + diphosphate + phenylacetyl-CoA (10% of the activity relative to benzoate); ATP + phenylpropionate + CoA -> AMP + diphosphate + phenylpropionyl-CoA (10% of the activity relative to benzoate); no reaction with cinnamic, coumaric, ferulic, caffeic, p-aminobenzoic, octanoic, or 2,5-dihydroxybenzoic acid
Metals and ions: Co2+ (restores activity partially after treatment with EDTA); Mg2+ (restores activity after treatment with EDTA); Mn2+ (restores activity after treatment with EDTA)
Inhibitors (-): EDTA
KM: 0.045 mM for benzoate (pH 7.5, 22°C); 0.095 mM for ATP (pH 7.5, 22°C); 0.13 mM for CoA (pH 7.5, 22°C)
Specific activity: 0.07 µmol/min/mg (pH 7.5, 22°C)
Subunits: monomer (1 * 64500, gel filtration)
Molecular weight: 59000 Da (gel filtration); 64500 Da (Comassie blue-stained gel filtration)
pH optimum: 7.2-8.4
pH range: 6.4-9.2
Purification: DEAE, anion-exchange, HAP, affinity on reactive red resin and anion-exchange on a Mono-Q chromatography

Mohamed, M.E.; Zaar, A.; Ebenau-Jehle, C.; Fuchs, G. Reinvestigation of a new type of aerobic benzoate metabolism in the proteobacterium Azoarcus evansii (2001), J. Bacteriol., 183, 1899-1908.
Organisms: Aromatoleum evansii

Schuhle, K.; Gescher, J.; Feil, U.; Paul, M.; Jahn, M.; Schagger, H.; Fuchs, G. Benzoate-coenzyme A ligase from Thauera aromatica: an enzyme acting in anaerobic and aerobic pathways (2003), J. Bacteriol., 185, 4920-4929.
Organisms: Thauera aromatica
Protein: strain DSM 6984
Substrates and products: ATP + 2-aminobenzoate + CoA -> AMP + diphosphate + 2-aminobenzoyl-CoA (60% of the activity relative to benzoate); ATP + 2-fluorobenzoate + CoA -> AMP + diphosphate + 2-fluorobenzoyl-CoA (122% of the activity relative to benzoate); ATP + 3-fluorobenzoate + CoA -> AMP + diphosphate + 3-fluorobenzoyl-CoA (89% of the activity relative to benzoate); ATP + 3-hydroxybenzoate + CoA -> AMP + diphosphate + 3-hydroxybenzoyl-CoA; ATP + 4-fluorobenzoate + CoA -> AMP + diphosphate + 4-fluorobenzoyl-CoA (100% of the activity relative to benzoate); ATP + 4-hydroxybenzoate + CoA -> AMP + diphosphate + 4-hydroxybenzoyl-CoA; ATP + acetate + CoA -> AMP + diphosphate + acetyl-CoA; ATP + benzoate + CoA -> AMP + diphosphate + benzoyl-CoA; ATP + cyclohex-1-ene-1-carboxylate + CoA -> AMP + diphosphate + cyclohex-1-ene-1-carbonyl-CoA (8% of the activity relative to benzoate); ATP + cyclohexa-1,5-diene-1-carboxylate + CoA -> AMP + diphosphate + cyclohexa-1,5-diene-1-carboxyl-CoA (23% of the activity relative to benzoate); ATP + glutarate + CoA -> AMP + diphosphate + glutaryl-CoA; ATP + phenylacetate + CoA -> AMP + diphosphate + phenylacetyl-CoA
KM: 0.016 mM for benzoate (37°C); 0.15 mM for 2-Aminobenzoate (37°C); 0.18 mM for CoASH (37°C); 0.44 mM for ATP (37°C)
Specific activity: 16.5 µmol/min/mg (37°C)
Subunits: monomer (1 * 58000 gel filtration)
Molecular weight: 58000 Da (gel filtration)
Cloning: expressed in Escherichia coli
Purification: at 4°C, by a method that includes DEAE-sepharose, source 30Q and reactive green chromatography

Gregus, Z.; Halaszi, E.; Klaassen, C.D. Effect of chlorophenoxyacetic acid herbicides on glycine conjugation of benzoic acid (1999), Xenobiotica, 29, 547-559.
Organisms: Rattus norvegicus
Protein: male Wistar LAT1
Inhibitors (-): 2,4,5-trichlorophenoxyacetic acid (concentration dependent inhibitor); 2,4-Dichlorophenoxyacetic acid (concentration dependent inhibitor)

Garcia-Bernardo, J.; Xiang, L.; Hong, H.; Moore, B.S.; Leadlay, P.F. Engineered biosynthesis of phenyl-substituted polyketides (2004), ChemBioChem, 5, 1129-1131.
Organisms: Streptomyces maritimus
Cloning: expression in Streptomyces erythrea of a single additional gene encN from the enterocin pathway allows either production of phenyl-substituted polyketides without medium supplementation, or incorporation of a range of substituted phenyl starter units into such polyketides

Lopez Barragan, M.J.; Carmona, M.; Zamarro, M.T.; Thiele, B.; Boll, M.; Fuchs, G.; Garcia, J.L.; Diaz, E. The bzd gene cluster, coding for anaerobic benzoate catabolism, in Azoarcus sp. strain CIB (2004), J. Bacteriol., 186, 5762-5774.
Organisms: Azoarcus sp.
Protein: CIB
Natural substrates and products: benzoate degradation in Azoarcus sp. strain CIB is subject to carbon catabolic repression by some organic acids, indicating the existence of a physiological control that connects the expression of the bzd genes to the metabolic status of the cell
Substrates and products: ATP + 2-aminobenzoate + CoA -> AMP + diphosphate + 2-aminobenzoyl-CoA (35% of the activity with benzoate); ATP + 2-chlorobenzoate + CoA -> AMP + diphosphate + 2-chlorobenzoyl-CoA (5% of the activity with benzoate); ATP + 2-fluorobenzoate + CoA -> AMP + diphosphate + 2-fluorobenzoyl-CoA (91% of the activity with benzoate); ATP + 3-chlorobenzoate + CoA -> AMP + diphosphate + 3-chlorobenzoyl-CoA (13% of the activity with benzoate); ATP + 3-fluorobenzoate + CoA -> AMP + diphosphate + 3-fluorobenzoyl-CoA (92% of the activity with benzoate); ATP + 3-hydroxybenzoate + CoA -> AMP + diphosphate + 3-hydroxybenzoyl-CoA (8% of the activity with benzoate, no activity is observed when ATP is replaced by GTP); ATP + 4-chlorobenzoate + CoA -> AMP + diphosphate + 4-chlorobenzoyl-CoA (3% of the activity with benzoate); ATP + 4-fluorobenzoate + CoA -> AMP + diphosphate + 4-fluorobenzoyl-CoA (84% of the activity with benzoate); ATP + 4-hydroxybenzoate + CoA -> AMP + diphosphate + 4-hydroxybenzoyl-CoA (16% of the activity with benzoate, no activity is observed when ATP is replaced by GTP); ATP + benzoate + CoA -> AMP + diphosphate + benzoyl-CoA; ATP + isonicotinate + CoA -> AMP + diphosphate + isonicotinyl-CoA (95% of the activity with benzoate); ATP + nicotinate + CoA -> AMP + diphosphate + nicotinyl-CoA (32% of the activity with benzoate)
Cloning: expression in Escherichia coli
Names used: BzdA enzyme

Wischgoll, S.; Heintz, D.; Peters, F.; Erxleben, A.; Sarnighausen, E.; Reski, R.; Van Dorsselaer, A.; Boll, M. Gene clusters involved in anaerobic benzoate degradation of Geobacter metallireducens (2005), Mol. Microbiol., 58, 1238-1252.
Organisms: Geobacter metallireducens
Natural substrates and products: ATP + benzoate + CoA -> AMP + diphosphate + benzoyl-CoA (the enzyme catalyzes the initial step of benzoate metabolism)
Substrates and products: ATP + 2-aminobenzoate + CoA -> AMP + diphosphate + 2-aminobenzoyl-CoA (3% of the activity with benzoate); ATP + 2-fluorobenzoate + CoA -> AMP + diphosphate + 2-fluorobenzoyl-CoA (92% of the activity with benzoate); ATP + 3-fluorobenzoate + CoA -> AMP + diphosphate + 3-fluorobenzoyl-CoA (23% of the activity with benzoate); ATP + 4-fluorobenzoate + CoA -> AMP + diphosphate + 4-fluorobenzoyl-CoA (98% of the activity with benzoate); ATP + benzoate + CoA -> AMP + diphosphate + benzoyl-CoA; ATP + cyclohex-1-ene-1-carboxylate + CoA -> AMP + diphosphate + cyclohex-1-ene-1-carboxyl-CoA (13% of the activity with benzoate); ATP + cyclohex-3-ene-1-carboxylate + CoA -> AMP + diphosphate + cyclohex-1-ene-1-carboxyl-CoA (40% of the activity with benzoate); ATP + cyclohexanecarboxylate + CoA -> AMP + diphosphate + cyclohexanecarboxyl-CoA (7% of the activity with benzoate)
Inhibitors (-): 2-Hydroxybenzoate (competitive)
Ki: 0.016 mM for 2-Hydroxybenzoate
KM: 0.03 mM for benzoate
Specific activity: 16 µmol/min/mg
Subunits: monomer (1 * 60000, SDS-PAGE)
Molecular weight: 60000 Da (gel filtration)
Cloning: overexpression in Escherichia coli
Purification: His-tagged recombinant enzyme
Names used: BamY

Kawaguchi, K.; Shinoda, Y.; Yurimoto, H.; Sakai, Y.; Kato, N. Purification and characterization of benzoate-CoA ligase from Magnetospirillum sp. strain TS-6 capable of aerobic and anaerobic degradation of aromatic compounds (2006), FEMS Microbiol. Lett., 257, 208-213.
Organisms: Magnetospirillum sp., Magnetospirillum sp. TS-6
Protein: bcl (Q25C16) (strainTS-6) [Magnetospirillum sp., Magnetospirillum sp. TS-6]
Substrates and products: ATP + 2-aminobenzoate + CoA -> AMP + diphosphate + 2-aminobenzoyl-CoA (6.7% and 10% activity in aerobically and anaerobically grown cells, respectively, compared to the activity with benzoate) [Magnetospirillum sp.]; ATP + 2-fluorobenzoate + CoA -> AMP + diphosphate + 2-fluorobenzoyl-CoA (61% and 57% activity in aerobically and anaerobically grown cells, respectively, compared to the activity with benzoate) [Magnetospirillum sp., Magnetospirillum sp. TS-6]; ATP + 3-aminobenzoate + CoA -> AMP + diphosphate + 3-aminobenzoyl-CoA (3.7% activity in anaerobically grown cells, compared to the activity with benzoate) [Magnetospirillum sp.]; ATP + 3-fluorobenzoate + CoA -> AMP + diphosphate + 3-fluorobenzoyl-CoA (16% activity in aerobically and anaerobically grown cells, compared to the activity with benzoate) [Magnetospirillum sp., Magnetospirillum sp. TS-6]; ATP + 4-aminobenzoate + CoA -> AMP + diphosphate + 4-aminobenzoyl-CoA (5.6% activity in anaerobically grown cells, compared to the activity with benzoate) [Magnetospirillum sp.]; ATP + 4-fluorobenzoate + CoA -> AMP + diphosphate + 4-fluorobenzoyl-CoA (72% and 69% activity in aerobically and anaerobically grown cells, respectively, compared to the activity with benzoate) [Magnetospirillum sp., Magnetospirillum sp. TS-6]; ATP + benzoate + CoA -> AMP + diphosphate + benzoyl-CoA (100% activity in aerobically and anaerobically grown cells) [Magnetospirillum sp., Magnetospirillum sp. TS-6]; ATP + picolinate + CoA -> AMP + diphosphate + picolinyl-CoA (3.4% and 2.7% activity in aerobically and anaerobically grown cells, respectively, compared to the activity with benzoate) [Magnetospirillum sp.]; little or no activity with 2-hydroxybenzoate, 3-hydroxybenzoate, 4-hydroxybenzoate, 2-chlorobenzoate, 3-chlorobenzoate, 4-chlorobenzoate, cyclohexane carboxylate, and nicotinate [Magnetospirillum sp., Magnetospirillum sp. TS-6]
Cofactors: ATP [Magnetospirillum sp.]
KM: 0.03 mM for benzoate (apparent value, at pH 9.0) [Magnetospirillum sp.]; 0.092 mM for CoA (apparent value, at pH 9.0) [Magnetospirillum sp.]; 0.265 mM for ATP (apparent value, at pH 9.0) [Magnetospirillum sp.]
Specific activity: 0.081 µmol/min/mg (soluble protein, for benzoyl-CoA synthesis, in 100 mM Tris-HCl (pH 7.8), 10mM KCl, 2.5mM MgCl2, 10mM phospho(enol)-pyruvate, 0.5 mM ATP, 0.25 mM CoA, 0.2mM NADH, 2 units myokinase, 2 units pyruvate kinase, 2U of lactate dehydrogenase, and 0.1 mM substrate) [Magnetospirillum sp.]; 13.4 µmol/min/mg (after 166fold purification, for benzoyl-CoA synthesis, in 100 mM Tris-HCl (pH 7.8), 10 mM KCl, 2.5 mM MgCl2, 10 mM phospho(enol)-pyruvate, 0.5 mM ATP, 0.25 mM CoA, 0.2 mM NADH, 2 units myokinase, 2 units pyruvate kinase, 2 units of lactate dehydrogenase, and 0.1 mM substrate) [Magnetospirillum sp.]
Subunits: homodimer (2 * 63000, gel filtration) [Magnetospirillum sp.]
Molecular weight: 63000 Da (2 * 63000, gel filtration) [Magnetospirillum sp.]; 120000 Da (SDS-PAGE) [Magnetospirillum sp.]; 126000 Da (gel filtration) [Magnetospirillum sp.]
pH optimum: 9 [Magnetospirillum sp.]
pH range: 7-9.5 [Magnetospirillum sp.]
Purification: DEAE-Toyopearl column chromatography, Phenyl-Sepharose Fast Flow column chromatography, and Superose 12 gel filtration [Magnetospirillum sp.]
Names used: Bcl [Magnetospirillum sp.]

Bains, J.; Boulanger, M.J. Biochemical and structural characterization of the paralogous benzoate CoA ligases from Burkholderia xenovorans LB400: defining the entry point into the novel benzoate oxidation (box) pathway (2007), J. Mol. Biol., 373, 965-977.
Organisms: Paraburkholderia xenovorans
Substrates and products: ATP + 2-aminobenzoate + CoA -> AMP + diphosphate + 2-aminobenzoyl-CoA (12.7% activity compared to benzoate); ATP + 2-fluorobenzoate + CoA -> AMP + diphosphate + 2-fluorobenzoyl-CoA (1.9% activity compared to benzoate); ATP + 3-fluorobenzoate + CoA -> AMP + diphosphate + 3-fluorobenzoyl-CoA (2.0% activity compared to benzoate); ATP + 3-hydroxybenzoate + CoA -> AMP + diphosphate + 3-hydroxybenzoyl-CoA (1.1% activity compared to benzoate); ATP + 4-fluorobenzoate + CoA -> AMP + diphosphate + 4-fluorobenzoyl-CoA (1.4% activity compared to benzoate); ATP + 4-hydroxybenzoate + CoA -> AMP + diphosphate + 4-hydroxybenzoyl-CoA (1.0% activity compared to benzoate); ATP + benzoate + CoA -> AMP + diphosphate + benzoyl-CoA (100% activity); no or less than 1% activity with 2-methylbenzoate, 4-methylbenzoate, 3-chlorobenzoate, 4-chlorobenzoate, 2-bromobenzoate, 3-bromobenzoate, 4-bromobenzoate, phenylacetate, acetate, succinate, propionate, butyrate, and hexanoate
Cofactors: ATP
KM: 0.12 mM for benzoate (in Tris-HCl at pH 8.0); 0.18 mM for CoA (in Tris-HCl at pH 8.0); 0.25 mM for 2-Aminobenzoate (in Tris-HCl at pH 8.0); 0.27 mM for ATP (in Tris-HCl at pH 8.0)
Crystal structure: sitting-drop vapor diffusion method at 18 °C in 23% PEG 3350 K and 0.2 M sodium formate
Cloning: expressed in Escherichia coli strain BL21 Star (DE3)
Purification: Ni-NTA resin column chromatography
Names used: BCLM; benzoate CoA ligase

Crosby, H.A.; Heiniger, E.K.; Harwood, C.S.; Escalante-Semerena, J.C. Reversible N(E)-lysine acetylation regulates the activity of acyl-CoA synthetases involved in anaerobic benzoate catabolism in Rhodopseudomonas palustris (2010), Mol. Microbiol., 76, 874-888.
Organisms: Rhodopseudomonas palustris
Substrates and products: ATP + benzoate + CoA -> AMP + diphosphate + benzoyl-CoA
Post-translational modification: acetylation of residue Lys512 inactivates BadA, deacetylation reactivates BadA. Acetyltransferase RpPat modifies BadA, and also modifies acetyl-CoA synthetase. At least two deacetylases reactivate BadAAc. One is SrtN, a sirtuintype NAD+-dependent deacetylase, the other deacetylase is lysine deacetylase LdaA, an acetate-forming protein deacetylase. LdaA reactivates HbaAc and AliAAc in vitro
Renaturation: acetylation of residue Lys512 inactivates BadA, deacetylation reactivates BadA
Names used: BadA

Hashimi, S.M.; Birch, R.G. Functional analysis of genes for benzoate metabolism in the albicidin biosynthetic region of Xanthomonas albilineans (2010), Appl. Microbiol. Biotechnol., 87, 1475-1485.
Organisms: Xanthomonas albilineans, Xanthomonas albilineans LS155
Protein: xabE (A1EAJ3) (diverse mutant strains, gene xabE) [Xanthomonas albilineans, Xanthomonas albilineans LS155]
Function: metabolism (regulatory and synthase genes downstream of xabE, overview) [Xanthomonas albilineans]; physiological function (XabE is similar to benzoate CoA ligases and is essential for albicidin production and pathogenicity) [Xanthomonas albilineans]
Variants: insertional mutation in gene xabE, using suicide-vector pJP-XabE, leads to complete loss of albicidin production ability. The mutant fails to induce symptoms of leaf scald in maize plants, in contrast to wild-type Xanthomonas albilineans, which elicits characteristic white pencil line symptoms in inoculated maize leaves [Xanthomonas albilineans]
Cloning: gene xabE, DNA and amino acid sequence determination and analysis, genotyping, regulatory and synthase genes downstream of xabE, overview. Expression in Zea mays plants [Xanthomonas albilineans]
Names used: benzoate CoA ligase [Xanthomonas albilineans]; XabE [Xanthomonas albilineans]

Abu Laban, N.; Selesi, D.; Rattei, T.; Tischler, P.; Meckenstock, R.U. Identification of enzymes involved in anaerobic benzene degradation by a strictly anaerobic iron-reducing enrichment culture (2010), Environ. Microbiol., 12, 2783-2796.
Organisms: Geobacter metallireducens, Geobacter metallireducens GS-15 / ATCC 53774 / DSM 7210
Protein: bamY (Q39TQ2) (ATCC 53774, DSM 7210) [Geobacter metallireducens, Geobacter metallireducens GS-15 / ATCC 53774 / DSM 7210]
Natural substrates and products: ATP + benzoate + CoA -> AMP + diphosphate + benzoyl-CoA [Geobacter metallireducens, Geobacter metallireducens GS-15 / ATCC 53774 / DSM 7210]
Cofactors: ATP [Geobacter metallireducens]
Function: metabolism (BamY is involved in benzene metabolism, detailed pathway overview) [Geobacter metallireducens]
Cloning: gene bamY, DNA and amino acid sequence comparisons and genotyping [Geobacter metallireducens]
Names used: BamY [Geobacter metallireducens]

Thornburg, C.K.; Wortas-Strom, S.; Nosrati, M.; Geiger, J.H.; Walker, K.D. Kinetically and crystallographically guided mutations of a benzoate CoA ligase (BadA) elucidate mechanism and expand substrate permissivity (2015), Biochemistry, 54, 6230-6242 .
Organisms: Rhodopseudomonas palustris
Protein: Q3LB11
Reaction and mechanism: ATP + benzoate + CoA = AMP + diphosphate + benzoyl-CoA (ATP-dependent, two-step mechanism of a benzoate:CoA ligase in the presence of magnesium, overview. The enzyme follows a mechanism that involves substrate binding in the thiolation conformation, followed by substrate rotation to an active orientation upon the transition to the adenylation conformation)
Natural substrates and products: ATP + benzoate + CoA -> AMP + diphosphate + benzoyl-CoA
Substrates and products: ATP + 1-cyclohexene-carboxylate + CoA -> AMP + diphosphate + 1-cyclohexene-carboxyl-CoA; ATP + 2-aminobenzoate + CoA -> AMP + diphosphate + 2-aminobenzoyl-CoA; ATP + 2-chlorobenzoate + CoA -> AMP + diphosphate + 2-chlorobenzoyl-CoA; ATP + 2-cyanobenzoate + CoA -> AMP + diphosphate + 2-cyanobenzoyl-CoA; ATP + 2-fluorobenzoate + CoA -> AMP + diphosphate + 2-fluorobenzoyl-CoA; ATP + 2-hydroxybenzoate + CoA -> AMP + diphosphate + 2-hydroxybenzoyl-CoA; ATP + 2-methoxybenzoate + CoA -> AMP + diphosphate + 2-methoxybenzoyl-CoA; ATP + 2-methylbenzoate + CoA -> AMP + diphosphate + 2-methylbenzoyl-CoA; ATP + 2-nitrobenzoate + CoA -> AMP + diphosphate + 2-nitrobenzoyl-CoA; ATP + 3-aminobenzoate + CoA -> AMP + diphosphate + 3-aminobenzoyl-CoA; ATP + 3-chlorobenzoate + CoA -> AMP + diphosphate + 3-chlorobenzoyl-CoA; ATP + 3-cyanobenzoate + CoA -> AMP + diphosphate + 3-chlorobenzoyl-CoA; ATP + 3-cyclohexene-carboxylate + CoA -> AMP + diphosphate + 3-cyclohexene-carboxyl-CoA; ATP + 3-fluorobenzoate + CoA -> AMP + diphosphate + 3-fluorobenzoyl-CoA; ATP + 3-furoate + CoA -> AMP + diphosphate + 3-furoyl-CoA; ATP + 3-hydroxybenzoate + CoA -> AMP + diphosphate + 3-hydroxybenzoyl-CoA; ATP + 3-methylbenzoate + CoA -> AMP + diphosphate + 3-methylbenzoyl-CoA; ATP + 4-aminobenzoate + CoA -> AMP + diphosphate + 4-aminobenzoyl-CoA; ATP + 4-chlorobenzoate + CoA -> AMP + diphosphate + 4-chlorobenzoyl-CoA; ATP + 4-fluorobenzoate + CoA -> AMP + diphosphate + 4-fluorobenzoyl-CoA; ATP + 4-hydroxybenzoate + CoA -> AMP + diphosphate + 4-hydroxybenzoyl-CoA; ATP + 4-methylbenzoate + CoA -> AMP + diphosphate + 4-methylbenzoyl-CoA; ATP + cyclohexane carboxylate + CoA -> AMP + diphosphate + cyclohexane carboxyl-CoA; ATP + thiophene-2-carboxylate + CoA -> AMP + diphosphate + thiophene-2-carboxyl-CoA; substrate specificity analysis using 31 additional potential substrates, analysis of active site architecture, overview. BadA converts ortho-substituted substrates better than the corresponding meta and para regioisomers, and the turnover number is more affected by steric rather than electronic effects, all the aryl carboxylates are uniquely oriented within the active site, relative to other structures. No or poor activity with 4-nitrobenzoate, 4-methoxybenzoate, 4-cyanobenzoate, 3-nitrobenzoate, 3-methoxybenzoate, 3-cyanobenzoate, cinnamate, and phenylacetate
Cofactors: ATP
Metals and ions: Mg2+ (required)
KM: Michaelis-Menten steady-state kinetic analysis of wild-type and mutant enzymes, overview; 0.0016 mM for 2-Hydroxybenzoate (pH 8.0, 31°C, recombinant wild-type enzyme); 0.0044 mM for benzoate (pH 8.0, 31°C, recombinant wild-type enzyme); 0.0066 mM for 4-Fluorobenzoate (pH 8.0, 31°C, recombinant wild-type enzyme); 0.0081 mM for 2-Fluorobenzoate (pH 8.0, 31°C, recombinant wild-type enzyme); 0.021 mM for 2-Aminobenzoate (pH 8.0, 31°C, recombinant wild-type enzyme); 0.025 mM for 4-Aminobenzoate (pH 8.0, 31°C, recombinant wild-type enzyme); 0.037 mM for Thiophene-2-carboxylate (pH 8.0, 31°C, recombinant wild-type enzyme); 0.044 mM for 2-Methylbenzoate (pH 8.0, 31°C, recombinant wild-type enzyme); 0.05 mM for 1-cyclohexene-carboxylate (pH 8.0, 31°C, recombinant wild-type enzyme); 0.056 mM for 3-cyclohexene-carboxylate (pH 8.0, 31°C, recombinant wild-type enzyme); 0.071 mM for 3-furoate (pH 8.0, 31°C, recombinant wild-type enzyme); 0.073 mM for 3-Fluorobenzoate (pH 8.0, 31°C, recombinant wild-type enzyme); 0.083 mM for 4-Chlorobenzoate (pH 8.0, 31°C, recombinant wild-type enzyme); 0.13 mM for 2-Chlorobenzoate (pH 8.0, 31°C, recombinant wild-type enzyme); 0.158 mM for 4-hydroxybenzoate (pH 8.0, 31°C, recombinant wild-type enzyme); 0.174 mM for 3-aminobenzoate (pH 8.0, 31°C, recombinant wild-type enzyme); 0.213 mM for 2-cyanobenzoate (pH 8.0, 31°C, recombinant wild-type enzyme); 0.215 mM for 3-methylbenzoate (pH 8.0, 31°C, recombinant wild-type enzyme); 0.229 mM for 3-hydroxybenzoate (pH 8.0, 31°C, recombinant wild-type enzyme); 0.29 mM for 3-chlorobenzoate (pH 8.0, 31°C, recombinant wild-type enzyme); 0.59 mM for 4-Methylbenzoate (pH 8.0, 31°C, recombinant wild-type enzyme); 0.789 mM for 2-Methoxybenzoate (pH 8.0, 31°C, recombinant wild-type enzyme); 1.47 mM for cyclohexane carboxylate (pH 8.0, 31°C, recombinant wild-type enzyme); 2.015 mM for 2-nitrobenzoate (pH 8.0, 31°C, recombinant wild-type enzyme)
kcat: 0.011 s-1 for 2-Methoxybenzoate (pH 8.0, 31°C, recombinant wild-type enzyme); 0.11 s-1 for 2-cyanobenzoate (pH 8.0, 31°C, recombinant wild-type enzyme); 0.18 s-1 for 4-Aminobenzoate (pH 8.0, 31°C, recombinant wild-type enzyme); 0.27 s-1 for 2-nitrobenzoate (pH 8.0, 31°C, recombinant wild-type enzyme); 0.29 s-1 for 4-Chlorobenzoate (pH 8.0, 31°C, recombinant wild-type enzyme); 0.33 s-1 for 3-chlorobenzoate (pH 8.0, 31°C, recombinant wild-type enzyme); 0.54 s-1 for 3-methylbenzoate (pH 8.0, 31°C, recombinant wild-type enzyme); 0.63 s-1 for 2-Hydroxybenzoate (pH 8.0, 31°C, recombinant wild-type enzyme); 0.7 s-1 for 4-Methylbenzoate (pH 8.0, 31°C, recombinant wild-type enzyme); 0.93 s-1 for 4-hydroxybenzoate (pH 8.0, 31°C, recombinant wild-type enzyme); 1.2 s-1 for 2-Methylbenzoate (pH 8.0, 31°C, recombinant wild-type enzyme); 1.8 s-1 for 3-hydroxybenzoate (pH 8.0, 31°C, recombinant wild-type enzyme); 1.8 s-1 for 3-aminobenzoate (pH 8.0, 31°C, recombinant wild-type enzyme); 2-8 s-1 for benzoate (pH 8.0, 31°C, recombinant wild-type enzyme); 2.2 s-1 for 2-Chlorobenzoate (pH 8.0, 31°C, recombinant wild-type enzyme); 3.9 s-1 for 2-Aminobenzoate (pH 8.0, 31°C, recombinant wild-type enzyme); 4.8 s-1 for Thiophene-2-carboxylate (pH 8.0, 31°C, recombinant wild-type enzyme); 5.6 s-1 for 1-cyclohexene-carboxylate (pH 8.0, 31°C, recombinant wild-type enzyme); 6.7 s-1 for 3-furoate (pH 8.0, 31°C, recombinant wild-type enzyme); 13.5 s-1 for cyclohexane carboxylate (pH 8.0, 31°C, recombinant wild-type enzyme); 16 s-1 for 3-cyclohexene-carboxylate (pH 8.0, 31°C, recombinant wild-type enzyme); 22 s-1 for 4-Fluorobenzoate (pH 8.0, 31°C, recombinant wild-type enzyme); 34 s-1 for 2-Fluorobenzoate (pH 8.0, 31°C, recombinant wild-type enzyme); 35 s-1 for 3-Fluorobenzoate (pH 8.0, 31°C, recombinant wild-type enzyme)